USF1 (upstream transcription factor 1)
Homo sapiens, CollecTRI2

Regulator class: DNA-binding transcription factor
Content: signed links from curated resources and from text mining of abstracts (ExTRI2); counts in brackets are statements of an increase or a decrease

Activated targets (188):
- TGFBR2: NTNU Curated; PMID 10567368
- FMR1: ExTRI2, TRRUST, TFactS, SIGNOR, DoRothEA_A (5 up, 0 down); PMID 11058604, 15175277, 18782566
- NAT10: ExTRI2 (2 up, 0 down); PMID 36898834
- INSM2: ExTRI2; PMID 29426937
- SFTPA1: ExTRI2, GEREDB; PMID 9287355, 12576297
- HAVCR2 (hepatitis A virus cellular receptor 2): ExTRI2 (3 up, 0 down); PMID 37202419, 27439518
- TFF2: ExTRI2, TFactS, NTNU Curated (2 up, 0 down); PMID 12377807
- HSF2: GEREDB, NTNU Curated; PMID 12527426
- SOX2: ExTRI2; PMID 31468594
- MT1A: TFactS, NTNU Curated (3 up, 0 down); PMID 11230134, 9020035, 9374477, 9388470, 9801317, 10597227
- NUP188: DoRothEA_A; PMID 22951020
- LIPC: ExTRI2, TRRUST, TFactS, GEREDB, DoRothEA_A (12 up, 1 down); PMID 15721010, 19416648, 17016691, 22253973, 18758746, 11257263
- CCNB1: ExTRI2, TRRUST, TFactS, GEREDB, DoRothEA_A (3 up, 0 down); PMID 10548544, 7739559
- CXCR4: ExTRI2, TRRUST, TFactS, NTNU Curated, DoRothEA_A (5 up, 0 down); PMID 10229837
- YAP1: ExTRI2 (2 up, 0 down); PMID 30931936
- HDAC5: ExTRI2; PMID 29633255
- DCK: ExTRI2, HTRI, NTNU Curated (4 up, 0 down); PMID 14514691, 15729384
- SLC5A5: ExTRI2; PMID 17297475
- SLC47A1: ExTRI2; PMID 23558289
- HBB: ExTRI2, NTNU Curated (6 up, 0 down); PMID 12000849, 16943425, 17970752, 19491096, 19704006, 20236933, 12582249, 23519692 and 1 more
- GNAI1 (G protein subunit alpha i1): ExTRI2 (2 up, 0 down); PMID 12477854, 17709745
- ISG20: ExTRI2, TRRUST, DoRothEA_A; PMID 10871365
- CEACAM3: ExTRI2 (2 up, 0 down); PMID 7876096, 7641207
- EIF4E: ExTRI2; PMID 8756633
- PTGDS: ExTRI2, HTRI, TRRUST, GEREDB, DoRothEA_A (8 up, 1 down); PMID 17574780, 18817855
- CFDP1 (chromatin remodeling protein CFDP1): ExTRI2 (2 up, 0 down); PMID 21078375
- PPARGC1A: ExTRI2, NTNU Curated (3 up, 0 down); PMID 18974883
- CYP3A7: ExTRI2, GEREDB, NTNU Curated; PMID 11495920
- BRCA2: ExTRI2, TRRUST, TFactS, NTNU Curated, DoRothEA_A (6 up, 0 down); PMID 10557089, 10961992, 12591928, 18990703, 34952473
- ADH1C: ExTRI2 (2 up, 0 down); PMID 1869565
- JCHAIN: ExTRI2 (2 up, 0 down); PMID 10336503
- CEBPA: ExTRI2, TFactS, SIGNOR, NTNU Curated, DoRothEA_A (9 up, 0 down); PMID 7862113, 16537832, 17239350, 21680747, 22719268, 8076602, 8493090, 8585944
- SOX3: ExTRI2, GEREDB, NTNU Curated (2 up, 0 down); PMID 15656994, 19799567
- GCK: ExTRI2, TRRUST, TFactS, SIGNOR, DoRothEA_A (5 up, 1 down); PMID 9677331, 12177166, 25194820
- MC1R: ExTRI2 (4 up, 0 down); PMID 19389701, 20694678, 15358786
- USF2: ExTRI2; PMID 22547438
- CBS: SIGNOR (2 up, 0 down); PMID 12427542
- CALCA: ExTRI2, TFactS, GEREDB (3 up, 0 down); PMID 18167349
- ALB: ExTRI2, NTNU Curated (2 up, 0 down); PMID 8076602, 15225874
- SPEG: ExTRI2, TFactS, NTNU Curated (2 up, 0 down); PMID 11606591
- CAT: ExTRI2; PMID 34676202, 18313715
- MYOC: ExTRI2, TFactS, GEREDB, NTNU Curated (2 up, 0 down); PMID 12150989, 10947851
- CTSS: ExTRI2; PMID 22761382
- MRPL52: ExTRI2 (2 up, 0 down); PMID 34664331
- UGT1A1: ExTRI2 (2 up, 0 down); PMID 20096102
- CHCHD4: ExTRI2; PMID 36482116
- BAX: ExTRI2, NTNU Curated (2 up, 0 down); PMID 15466854
- THY1 (Thy-1 cell surface antigen): ExTRI2; PMID 35287174
- C9: ExTRI2; PMID 36376872
- IGF2R: ExTRI2, TFactS, NTNU Curated (4 up, 0 down); PMID 12857727
- LAMA3: ExTRI2, TFactS, NTNU Curated (3 up, 0 down); PMID 11937633
- CFTR: ExTRI2, NTNU Curated (2 up, 0 down); PMID 17678620
- BGLAP: NTNU Curated; PMID 7744068, 8055923
- ATXN3: ExTRI2; PMID 15233999
- MIR148A: ExTRI2; PMID 25277193
- ACOD1: ExTRI2 (3 up, 0 down); PMID 10567564, 9811896
- TRIM25: ExTRI2, DoRothEA_A; PMID 9714786
- TYRP1: ExTRI2; PMID 19389701
- ZNF641: ExTRI2 (3 up, 0 down); PMID 35427894
- PDX1: ExTRI2, TFactS (2 up, 2 down); PMID 10393088, 29180680, 21779870, 18464933
- ATF2: ExTRI2 (2 up, 0 down); PMID 33133688
- IGFBP3: ExTRI2, NTNU Curated; PMID 17823260
- APC: ExTRI2, TRRUST, GEREDB, DoRothEA_A (6 up, 0 down); PMID 11241666
- SREBF1: ExTRI2; PMID 23443243
- TNFAIP3: ExTRI2 (4 up, 4 down); PMID 31337730, 24487321, 36534975
- DUSP1: ExTRI2, TFactS, NTNU Curated (6 up, 0 down); PMID 18625721, 10838075
- DCN: NTNU Curated; PMID 8663219
- ACP5: ExTRI2, TFactS (2 up, 0 down); PMID 12663664
- GLI1: ExTRI2, TFactS (2 up, 0 down); PMID 11948912, 25412610
- HOXB4: ExTRI2, HTRI, TRRUST, DoRothEA_A (6 up, 0 down); PMID 11085749, 12791656, 12855555, 23754954, 18718100
- HAMP: ExTRI2, GEREDB; PMID 16902156, 21143959
- HMOX1: ExTRI2, HTRI, TRRUST, TFactS, DoRothEA_A (6 up, 1 down); PMID 15242350, 2318208, 18331200, 25194820
- LGALS3BP: NTNU Curated (3 up, 0 down); PMID 17446190
- PTK2: ExTRI2; PMID 32144580
- ROMO1: ExTRI2 (3 up, 0 down); PMID 34766130
- FAM3C: ExTRI2 (4 up, 0 down); PMID 29871931
- B2M: ExTRI2, TRRUST, TFactS, SIGNOR, GEREDB, DoRothEA_A (5 up, 0 down); PMID 12480693
- IGFBP1: ExTRI2, TFactS, NTNU Curated (2 up, 0 down); PMID 11606429
- GATA5 (GATA binding protein 5): ExTRI2, TRRUST, SIGNOR, DoRothEA_A (10 up, 0 down); PMID 22625849
- CYP1A2: ExTRI2, HTRI, TFactS, GEREDB, DoRothEA_A (3 up, 0 down); PMID 12663044, 15849719
- ADH1B: ExTRI2, TFactS; PMID 8172654
- TOP3A: TRRUST, TFactS, NTNU Curated, DoRothEA_A (3 up, 0 down); PMID 9748294, 11327713
- TUG1: ExTRI2; PMID 34766130
- KBTBD11: ExTRI2; PMID 31844712
- RUNX2: ExTRI2, NTNU Curated (3 up, 0 down); PMID 21147283
- CCND2: ExTRI2, TFactS, NTNU Curated; PMID 14660677
- CTSD: ExTRI2, TRRUST, TFactS, SIGNOR, DoRothEA_A (6 up, 0 down); PMID 9731700
- HDAC4: ExTRI2; PMID 35637410
- APOC3: ExTRI2, TFactS, NTNU Curated, DoRothEA_A (8 up, 0 down); PMID 11839757, 16680034
- CIITA: ExTRI2, TRRUST, TFactS, GEREDB, DoRothEA_A (7 up, 0 down); PMID 9491997, 10202014, 18601229, 10377188, 11953317
- FASN: ExTRI2, TFactS, GEREDB, NTNU Curated, DoRothEA_A (15 up, 3 down); PMID 17197698, 19303849, 7499393, 9334210, 10962028, 11583420, 12440974, 12897158 and 8 more
- RORC: NTNU Curated; PMID 22891280
- PIWIL1: NTNU Curated; PMID 22661915
- PLAU: ExTRI2; PMID 9000129
- HOXB7: ExTRI2, TRRUST, TFactS, NTNU Curated, DoRothEA_A; PMID 12697323, 1677811
- SLC25A13: ExTRI2 (2 up, 0 down); PMID 30995827
- APP: ExTRI2, TFactS, NTNU Curated (2 up, 0 down); PMID 8541835, 8717367, 7610052, 22390463
- NR0B2: ExTRI2, NTNU Curated (4 up, 0 down); PMID 19720831, 21147283
- FGG (fibrinogen gamma chain): TFactS, GEREDB; PMID 7499336, 3672119
- DIO1: NTNU Curated; PMID 22067325
- RELA: ExTRI2, TRRUST (4 up, 0 down); PMID 19686049, 30542391
- HGF: ExTRI2, GEREDB, NTNU Curated (4 up, 0 down); PMID 10851080, 12163028
- N4BP2L1: ExTRI2; PMID 31440585
- TYMS: ExTRI2, TRRUST, TFactS, DoRothEA_A; PMID 12782596, 17278107, 17684476, 20531375, 36789646
- SLC22A1: ExTRI2 (3 up, 0 down); PMID 26920453, 18845576
- SLC19A1 (solute carrier family 19 member 1): TRRUST, TFactS, GEREDB, DoRothEA_A (3 up, 0 down); PMID 15214842, 16225938
- GAS6: ExTRI2 (2 up, 0 down); PMID 32269179
- TAC1: TFactS, NTNU Curated; PMID 20690045, 7654175
- CDK4: ExTRI2, HTRI, NTNU Curated, DoRothEA_A (3 up, 0 down); PMID 15208653
- SERBP1: HTRI, TRRUST, DoRothEA_A (2 up, 0 down); PMID 18234320
- SLC23A2 (solute carrier family 23 member 2): ExTRI2; PMID 21770893
- LMO3: ExTRI2; PMID 25829251
- MVP: ExTRI2, TRRUST, NTNU Curated (3 up, 0 down); PMID 24173679
- DPP4: ExTRI2; PMID 11111045
- APOE: ExTRI2, TFactS; PMID 22390463, 12444925
- NR5A1: ExTRI2, NTNU Curated (4 up, 0 down); PMID 21734262
- FN1: ExTRI2; PMID 27649659
- OSCAR: ExTRI2, GEREDB (2 up, 0 down); PMID 18762192
- AGTRAP: ExTRI2 (2 up, 1 down); PMID 35414770, 23653383
- VIM: ExTRI2; PMID 27649659
- SPP1: ExTRI2, TFactS, GEREDB, NTNU Curated (3 up, 1 down); PMID 18307922, 12200434, 15557322, 10413606, 26034040
- HAS2: ExTRI2 (3 up, 0 down); PMID 32776110
- TSC22D3: NTNU Curated; PMID 22792400
- CD2: ExTRI2, TRRUST, DoRothEA_A (5 up, 0 down); PMID 7929376, 12923186
- APOA5: ExTRI2, TRRUST, DoRothEA_A (3 up, 0 down); PMID 15684402, 18572192, 20054229, 16680034, 15941710
- ALX3: NTNU Curated; PMID 23181698
- TERT: ExTRI2, TRRUST, TFactS, NTNU Curated, DoRothEA_A (3 up, 4 down); PMID 12970752, 12941894, 12044867, 16010690, 19047367
- STAR: ExTRI2; PMID 18165439
- FOXA2: ExTRI2, TRRUST (3 up, 0 down); PMID 22460558
- ZFP69 (ZFP69 zinc finger protein): ExTRI2; PMID 35427894
- ACACB: ExTRI2, GEREDB, NTNU Curated (9 up, 0 down); PMID 20599696, 16376850
- POLI: ExTRI2; PMID 7721765, 9053857
- FSHR: ExTRI2, TFactS, NTNU Curated (10 up, 4 down); PMID 11075816, 11328853, 12021044, 15625767, 18566134, 19423764, 21734262, 8969191 and 3 more
- P4HA1: HTRI, TRRUST, DoRothEA_A (2 up, 0 down); PMID 16488890
- CCK: ExTRI2; PMID 8561897
- ADAM10: ExTRI2, SIGNOR (4 up, 0 down); PMID 28624438, 28003340
- ALKBH5: ExTRI2; PMID 37493109
- MUC13: ExTRI2 (5 up, 0 down); PMID 29441861
- OPRD1: TFactS, NTNU Curated (3 up, 0 down); PMID 11583993, 12431989
- POLR3D (RNA polymerase III subunit D): NTNU Curated; PMID 10606642
- PTEN: ExTRI2; PMID 17341483
- FCER1A: ExTRI2, TRRUST, TFactS, DoRothEA_A (2 up, 0 down); PMID 11180124
- S100A6: ExTRI2, HTRI, TRRUST, TFactS, SIGNOR, DoRothEA_A (9 up, 0 down); PMID 11118618, 17495951, 37670392, 16288473, 15878395
- FLII: ExTRI2 (2 up, 0 down); PMID 37493109
- TGFB1 (transforming growth factor beta 1): ExTRI2, TRRUST, TFactS, CytReg, NTNU Curated, DoRothEA_A (16 up, 3 down); PMID 14757763, 21389977, 15983197, 33947045, 21543418, 27649659, 30397232, 30454010
- DCT: ExTRI2; PMID 19389701
- PRND: ExTRI2 (2 up, 0 down); PMID 16297464
- CCND1: ExTRI2, TFactS, NTNU Curated (2 up, 0 down); PMID 8196642
- TP53: ExTRI2, TFactS, NTNU Curated (4 up, 0 down); PMID 12549819, 8441640, 10348347, 31822580, 24831529
- PCGF3: ExTRI2; PMID 34140779
- RPS14 (ribosomal protein S14): NTNU Curated; PMID 10976753
- MYC: ExTRI2, NTNU Curated (3 up, 0 down); PMID 9872993, 11115508
- APOB: ExTRI2; PMID 24722012
- MIR483: ExTRI2; PMID 27693430
- ESR1: ExTRI2; PMID 15111769
- MTOR: ExTRI2 (2 up, 0 down); PMID 30054905
- GPAM: TFactS; PMID 17197698
- SEZ6L2 (seizure related 6 homolog like 2): ExTRI2; PMID 35523305
- SERPINE1: ExTRI2, TRRUST, TFactS, DoRothEA_A (13 up, 2 down); PMID 16902162, 12235287, 31670516, 18234320, 24905330, 16622840, 15372465, 16330554 and 3 more
- CTSB: ExTRI2, HTRI, TRRUST, TFactS, GEREDB, NTNU Curated, DoRothEA_A (3 up, 0 down); PMID 14669984, 15276216
- MYH9: TRRUST, TFactS, SIGNOR, DoRothEA_A (2 up, 0 down); PMID 11467950
- ACTA1: ExTRI2; PMID 27649659
- BDNF: ExTRI2, TFactS, GEREDB (3 up, 0 down); PMID 12114522, 18310887, 16006741
- MRGPRF: ExTRI2; PMID 26297580
- TYR: ExTRI2, NTNU Curated (7 up, 0 down); PMID 11532965, 7478537, 7969144, 33042273, 26535571
- SLC22A2 (solute carrier family 22 member 2): ExTRI2, HTRI, TRRUST, DoRothEA_A (4 up, 0 down); PMID 17314196, 18508876
- TAL1: ExTRI2; PMID 23754954
- PTGS2: ExTRI2, TRRUST, TFactS, NTNU Curated, DoRothEA_A (7 up, 3 down); PMID 18817855, 17074806, 17186551, 30420588, 11673276, 11356200, 15205395
- CD40LG: TRRUST; PMID 12663664
- CYP3A4: ExTRI2, HTRI, DoRothEA_A (2 up, 0 down); PMID 14742674, 10600171
- PIGR: ExTRI2, TRRUST, TFactS, NTNU Curated, DoRothEA_A (6 up, 0 down); PMID 14644095, 15864740
- PKLR: TRRUST, TFactS, DoRothEA_A (2 up, 0 down); PMID 7852331, 12177166
- ASPH (aspartate beta-hydroxylase): ExTRI2, TRRUST, NTNU Curated (2 up, 0 down); PMID 19087304
- CEACAM5: TRRUST, TFactS, DoRothEA_A (2 up, 0 down); PMID 7876096
- PF4: ExTRI2, TRRUST, DoRothEA_A (2 up, 0 down); PMID 15187018
- FGF21: ExTRI2 (2 up, 0 down); PMID 36333931
- LIPE (lipase E, hormone sensitive type): ExTRI2, GEREDB; PMID 17016691, 11812735
- WDFY3-AS2 (WDFY3 antisense RNA 2): ExTRI2 (2 up, 0 down); PMID 32275336
- MAT2A: ExTRI2; PMID 21406062
- TGFB2: ExTRI2, HTRI, TRRUST, TFactS, CytReg, GEREDB, DoRothEA_A (8 up, 1 down); PMID 11776974, 8943301, 10567368
- POMC: ExTRI2, SIGNOR (6 up, 0 down); PMID 19389701, 20694678, 15358786
- CEACAM1: ExTRI2, HTRI, TRRUST, TFactS, DoRothEA_A (5 up, 0 down); PMID 21050451, 8055923, 7744068, 29720400, 7628460
- PDLIM7: NTNU Curated; PMID 10074148
- PCSK9: ExTRI2; PMID 32585424
- APOA2: ExTRI2, TRRUST, TFactS, GEREDB, DoRothEA_A (4 up, 0 down); PMID 9880489
- LINC01048: ExTRI2 (3 up, 0 down); PMID 30931936
- IGHD: ExTRI2 (2 up, 0 down); PMID 1827916, 8972181
- ATG5: ExTRI2; PMID 36641841

Repressed targets (38):
- ABCA1 (ATP binding cassette subfamily A member 1): ExTRI2, TRRUST, TFactS, NTNU Curated, DoRothEA_A (3 up, 3 down); PMID 11861672, 11839742, 30545366
- ADAMTS1 (ADAM metallopeptidase with thrombospondin type 1 motif 1): ExTRI2 (1 up, 1 down); PMID 26299656
- ADAMTS3 (ADAM metallopeptidase with thrombospondin type 1 motif 3): ExTRI2 (0 up, 2 down); PMID 34432781
- AGT (angiotensinogen): ExTRI2, TRRUST (1 up, 2 down); PMID 18802024, 12851711, 22547438
- AKAP12 (A-kinase anchoring protein 12): ExTRI2, NTNU Curated (0 up, 4 down); PMID 17626016, 20568114
- ASCL2 (achaete-scute family bHLH transcription factor 2): TRRUST; PMID 12917334
- CALD1 (caldesmon 1): ExTRI2; PMID 33947045
- CDK1 (cyclin dependent kinase 1): ExTRI2 (1 up, 1 down); PMID 24859236
- CHI3L1 (chitinase 3 like 1): ExTRI2, TFactS (0 up, 4 down); PMID 30214629
- CLDN5 (claudin 5): ExTRI2; PMID 28701916
- CLOCK (clock circadian regulator): ExTRI2; PMID 23580255, 23580350
- CPT1B (carnitine palmitoyltransferase 1B): ExTRI2 (0 up, 2 down); PMID 12611894
- CYP19A1 (cytochrome P450 family 19 subfamily A member 1): ExTRI2, TRRUST, TFactS, DoRothEA_A (1 up, 6 down); PMID 12917334, 16199862, 18165439
- CYP1A1 (cytochrome P450 family 1 subfamily A member 1): ExTRI2, TRRUST, TFactS, NTNU Curated, DoRothEA_A (0 up, 5 down); PMID 9388470, 9374477
- EXT1 (exostosin glycosyltransferase 1): ExTRI2, TRRUST; PMID 22037484
- G6PC1 (glucose-6-phosphatase catalytic subunit 1): ExTRI2, GEREDB (0 up, 2 down); PMID 19720831
- GCLC (glutamate-cysteine ligase catalytic subunit): ExTRI2, GEREDB, NTNU Curated (0 up, 5 down); PMID 15854410, 15949339, 16198230, 17124385
- IFNG (interferon gamma): ExTRI2, TRRUST, TFactS, CytReg, DoRothEA_A (1 up, 1 down); PMID 8900159, 22258560
- IL10 (interleukin 10): ExTRI2; PMID 17289164
- IL1B (interleukin 1 beta): ExTRI2, NTNU Curated (1 up, 2 down); PMID 12225970, 35783856, 30545366
- KISS1 (KiSS-1 metastasis suppressor): NTNU Curated; PMID 17626016
- LINC00667 (long independently transcribed non-coding RNA 667): ExTRI2 (0 up, 2 down); PMID 30743215, 35614990
- MIEN1 (migration and invasion enhancer 1): ExTRI2; PMID 27589566
- MIR132 (microRNA 132): ExTRI2 (3 up, 1 down); PMID 24661879
- MIR429 (microRNA 429): ExTRI2; PMID 35614990
- MYOD1 (myogenic differentiation 1): NTNU Curated; PMID 9056669
- NOS2 (nitric oxide synthase 2): ExTRI2, NTNU Curated (0 up, 5 down); PMID 12225970
- OCLN (occludin): ExTRI2; PMID 28701916
- OGN (osteoglycin): ExTRI2, HTRI, DoRothEA_A (1 up, 1 down); PMID 12835654, 12020827, 12533723
- PCK1 (phosphoenolpyruvate carboxykinase 1): NTNU Curated; PMID 19720831
- PCK2 (phosphoenolpyruvate carboxykinase 2, mitochondrial): ExTRI2, GEREDB (0 up, 2 down); PMID 19720831
- SERPINB2 (serpin family B member 2): ExTRI2; PMID 24905330
- SERPINE2 (serpin family E member 2): ExTRI2, TFactS, NTNU Curated (0 up, 3 down); PMID 11010817, 12235287, 8923453
- SHBG (sex hormone binding globulin): ExTRI2, NTNU Curated (3 up, 1 down); PMID 21734262, 15574421
- SLC16A1 (solute carrier family 16 member 1): TRRUST, NTNU Curated (0 up, 2 down); PMID 15691871
- SNHG16 (small nucleolar RNA host gene 16): ExTRI2; PMID 30743215
- TBX21 (T-box transcription factor 21): ExTRI2, TRRUST, NTNU Curated (1 up, 1 down); PMID 22258560
- TJP1 (tight junction protein 1): ExTRI2; PMID 28701916

Targets with no sign in the literature, given a positive sign by the database's default rules (108):
- ACACA (acetyl-CoA carboxylase alpha): TFactS
- ADH1A (alcohol dehydrogenase 1A (class I), alpha polypeptide): TFactS
- ALDOC (aldolase, fructose-bisphosphate C): TFactS
- ANKS1B (ankyrin repeat and sterile alpha motif domain containing 1B): ExTRI2; PMID 30454010
- APEX1 (apurinic/apyrimidinic endodeoxyribonuclease 1): TRRUST, TFactS, DoRothEA_A; PMID 7534297
- APOBEC3G (apolipoprotein B mRNA editing enzyme catalytic subunit 3G): ExTRI2; PMID 26772882
- AQP2 (aquaporin 2): ExTRI2; PMID 28298358
- ATF4 (activating transcription factor 4): ExTRI2; PMID 37168348
- ATP2A2 (ATPase sarcoplasmic/endoplasmic reticulum Ca2+ transporting 2): TFactS
- AVP (arginine vasopressin): TFactS, GEREDB; PMID 12403649
- B4GALT5 (beta-1,4-galactosyltransferase 5): TFactS
- C4A (complement C4A (Chido/Rodgers blood group)): TFactS
- CAD (carbamoyl-phosphate synthetase 2, aspartate transcarbamylase, and dihydroorotase): TFactS
- CBX5 (chromobox 5): ExTRI2; PMID 15225874
- CEACAM6 (CEA cell adhesion molecule 6): TFactS
- CEL (carboxyl ester lipase): TFactS
- CHRNA7 (cholinergic receptor nicotinic alpha 7 subunit): TFactS
- CITED1 (Cbp/p300 interacting transactivator with ED-rich tail 1): ExTRI2; PMID 9721210
- COL1A1 (collagen type I alpha 1 chain): TFactS
- CR2 (complement C3d receptor 2): ExTRI2; PMID 25817480
- CRYAA (crystallin alpha A): TFactS
- CSF1 (colony stimulating factor 1): TFactS
- DFFB (DNA fragmentation factor subunit beta): TFactS
- DGKQ (diacylglycerol kinase theta): ExTRI2; PMID 30229432
- ERF (ETS2 repressor factor): ExTRI2; PMID 24905330
- ETV4 (ETS variant transcription factor 4): TFactS
- ETV5 (ETS variant transcription factor 5): ExTRI2; PMID 38020298
- F11R (F11 receptor): ExTRI2; PMID 15976322
- FBP1 (fructose-bisphosphatase 1): TRRUST, TFactS, DoRothEA_A; PMID 11023824
- FCGR3B (Fc gamma receptor IIIb): TFactS
- FGA (fibrinogen alpha chain): TFactS
- FGFBP1 (fibroblast growth factor binding protein 1): ExTRI2; PMID 10871606
- FMO3 (flavin containing dimethylaniline monoxygenase 3): ExTRI2, TRRUST; PMID 17786630
- FSHB (follicle stimulating hormone subunit beta): ExTRI2; PMID 18550775
- FTO (FTO alpha-ketoglutarate dependent dioxygenase): ExTRI2; PMID 23236435
- G6PC2 (glucose-6-phosphatase catalytic subunit 2): TFactS, GEREDB, Pavlidis2021; PMID 12540293
- GAST (gastrin): ExTRI2; PMID 9491997
- GATA4 (GATA binding protein 4): ExTRI2; PMID 21734262
- GCGR (glucagon receptor): ExTRI2, TFactS; PMID 11955627
- GH1 (growth hormone 1): NTNU Curated; PMID 1427648, 2659342
- GH2 (growth hormone 2): TFactS
- GHRL (ghrelin and obestatin prepropeptide): TFactS, NTNU Curated; PMID 15142980, 15604212
- GLRX (glutaredoxin): ExTRI2; PMID 34676202
- GNAS (GNAS complex locus): ExTRI2; PMID 18192900
- GSTP1 (glutathione S-transferase pi 1): ExTRI2; PMID 34676202
- HLA-B (major histocompatibility complex, class I, B): ExTRI2; PMID 7691734
- HLA-C (major histocompatibility complex, class I, C): ExTRI2; PMID 15473256
- HMGCL (3-hydroxy-3-methylglutaryl-CoA lyase): ExTRI2; PMID 18758746
- HPSE (heparanase): ExTRI2; PMID 25149140
- IAPP (islet amyloid polypeptide): ExTRI2; PMID 8573083
- ID4 (inhibitor of DNA binding 4): TRRUST, DoRothEA_A; PMID 9516472
- IFNAR1 (interferon alpha and beta receptor subunit 1): ExTRI2; PMID 7563119
- IGKV1-27 (immunoglobulin kappa variable 1-27): ExTRI2; PMID 17962196
- IL3 (interleukin 3): TFactS
- IL34 (interleukin 34): ExTRI2; PMID 25395235
- IL6 (interleukin 6): ExTRI2, TFactS; PMID 35783856
- INS (insulin): ExTRI2; PMID 8216223, 8573083, 9414097, 29180680
- KAT5 (lysine acetyltransferase 5): ExTRI2; PMID 18458078
- KCNN3 (potassium calcium-activated channel subfamily N member 3): TFactS
- LAMA4 (laminin subunit alpha 4): TFactS
- LTA (lymphotoxin alpha): ExTRI2; PMID 18653526
- MAPRE2 (microtubule associated protein RP/EB family member 2): ExTRI2; PMID 12663044
- MAPRE3 (microtubule associated protein RP/EB family member 3): ExTRI2; PMID 12663044
- MARCKSL1 (MARCKS like 1): ExTRI2; PMID 9473681
- MMP13 (matrix metallopeptidase 13): ExTRI2; PMID 23417678
- MS4A1 (membrane spanning 4-domains A1): ExTRI2; PMID 32482755
- MSX1 (msh homeobox 1): ExTRI2, TFactS; PMID 9278425
- MYF5 (myogenic factor 5): ExTRI2; PMID 25801824
- MYH6 (myosin heavy chain 6): TFactS
- MYL2 (myosin light chain 2): TFactS, NTNU Curated; PMID 7935447
- NFKB1 (nuclear factor kappa B subunit 1): TRRUST; PMID 19686049
- NFKBIL1 (NFKB inhibitor like 1): ExTRI2, HTRI; PMID 15473256
- NMRAL1 (NmrA like redox sensor 1): ExTRI2; PMID 35094059
- NPHS2 (NPHS2 stomatin family member, podocin): ExTRI2, TRRUST, NTNU Curated; PMID 16572591
- PAX5 (paired box 5): TFactS
- PDYN (prodynorphin): ExTRI2; PMID 25177835
- POLA2 (DNA polymerase alpha 2, accessory subunit): TFactS
- POU2F1 (POU class 2 homeobox 1): TRRUST, NTNU Curated; PMID 18845576
- PRKACA (protein kinase cAMP-activated catalytic subunit alpha): TFactS
- PRKAR2B (protein kinase cAMP-dependent type II regulatory subunit beta): ExTRI2, NTNU Curated; PMID 12086590
- PROC (protein C, inactivator of coagulation factors Va and VIIIa): ExTRI2; PMID 22425321
- PSG1 (pregnancy specific beta-1-glycoprotein 1): TFactS
- PTPN6 (protein tyrosine phosphatase non-receptor type 6): TRRUST, TFactS, DoRothEA_A; PMID 12071971
- RHO (rhodopsin): TFactS
- RPL8 (ribosomal protein L8): ExTRI2; PMID 36577883
- SCN9A (sodium voltage-gated channel alpha subunit 9): TRRUST; PMID 8923453
- SF1 (splicing factor 1): HTRI, TRRUST, NTNU Curated, DoRothEA_A; PMID 18165439, 9605934
- SLC12A5 (solute carrier family 12 member 5): ExTRI2; PMID 28337033
- SLC1A3 (solute carrier family 1 member 3): TRRUST, TFactS, DoRothEA_A; PMID 14713304
- SLC22A3 (solute carrier family 22 member 3): ExTRI2; PMID 30446679
- SLC6A2 (solute carrier family 6 member 2): TFactS
- SOD1 (superoxide dismutase 1): ExTRI2; PMID 34676202
- SOD2 (superoxide dismutase 2): ExTRI2; PMID 34676202
- SP1 (Sp1 transcription factor): TFactS
- SP3 (Sp3 transcription factor): ExTRI2; PMID 16024108
- SURF2 (surfeit 2): TFactS
- TAF4B (TATA-box binding protein associated factor 4b): ExTRI2, NTNU Curated; PMID 19020761
- TCN2 (transcobalamin 2): HTRI, TRRUST, DoRothEA_A; PMID 9774437
- TFAP4 (transcription factor AP-4): GEREDB; PMID 17239350
- THBS1 (thrombospondin 1): ExTRI2, TFactS, NTNU Curated; PMID 15184388
- TNF (tumor necrosis factor): ExTRI2; PMID 35783856
- TXNIP (thioredoxin interacting protein): NTNU Curated; PMID 11376942
- UCP2 (uncoupling protein 2): NTNU Curated; PMID 24417972
- UGT1A3 (UDP glucuronosyltransferase family 1 member A3): ExTRI2; PMID 35155573
- USP31 (ubiquitin specific peptidase 31): ExTRI2; PMID 37699648
- WDR43 (WD repeat domain 43): ExTRI2; PMID 34803163
- XRCC6 (X-ray repair cross complementing 6): TFactS
- YTHDF1 (YTH N6-methyladenosine RNA binding protein F1): ExTRI2; PMID 33230473
